MNXR115839: 13-sophorosyloxydocosanoate 6',6''-diacetate-esterase

Reaction: 2 H(+) + acetate + 13-[O(2')-beta-D-glucopyranosyl-beta-D-glucopyranosyloxy]docosanoate O(6'')-acetate = 13-sophorosyloxydocosanoate 6',6''-diacetate + H2O
Mass and charge balanced.
Compounds:
- H(+) (MNXM1; mnx:PROTON), H, charge 1, SMILES [H+]
- acetate (MNXM26; chebi:30089), C2H3O2, charge -1, SMILES CC(=O)[O-]
- 13-[O(2')-beta-D-glucopyranosyl-beta-D-glucopyranosyloxy]docosanoate O(6'')-acetate (MNXM6639; metacycM:DIGLUCOACETYL-DOCOSANOATE), C36H65O14, charge -1, SMILES CCCCCCCCCC(CCCCCCCCCCCC(=O)[O-])O[C@@H]1O[C@H](CO)[C@@H](O)[C@H](O)[C@H]1O[C@@H]1O[C@H](COC(C)=O)[C@@H](O)[C@H](O)[C@H]1O
- 13-sophorosyloxydocosanoate 6',6''-diacetate (MNXM9697; chebi:51078), C38H68O15, charge 0, SMILES CCCCCCCCCC(CCCCCCCCCCCC(=O)O)O[C@@H]1O[C@H](COC(C)=O)[C@@H](O)[C@H](O)[C@H]1O[C@@H]1O[C@H](COC(C)=O)[C@@H](O)[C@H](O)[C@H]1O
- H2O (WATER; mnx:WATER), H2O, charge 0, SMILES [H]O[H]
EC numbers: 3.1.1.6 (acetylesterase)

The same reaction in each source database:
- MetaCyc DIGLUCODIACETYL-DOCOSANOATE-LYSIS-RXN (13-sophorosyloxydocosanoate 6',6''-diacetate-esterase): 13-sophorosyloxydocosanoate 6',6''-diacetate + H2O => H+ + 13-[O(2')-beta-D-glucopyranosyl-beta-D-glucopyranosyloxy]docosanoate O(6'')-acetate + acetate
- ModelSEED rxn19484 (13-sophorosyloxydocosanoate 6',6''-diacetate-esterase; DIGLUCODIACETYL-DOCOSANOATE-LYSIS-RXN.c): H2O + 13-[O(2')-beta-D-glucopyranosyl-beta-D-glucopyranosyloxy]docosanoate O(6'),O(6'')-diacetate = Acetate + H+ + 13-[O(2')-beta-D-glucopyranosyl-beta-D-glucopyranosyloxy]docosanoate O(6'')-acetate
